Left side:
- dGTP [dGTP(4−)]: CHEBI:61429; formula C10H12N5O13P3, charge -4; SMILES Nc1nc2c(ncn2[C@H]2C[C@H](O)[C@@H](COP(=O)([O-])OP(=O)([O-])OP(=O)([O-])[O-])O2)c(=O)[nH]1
- pyruvate: CHEBI:15361; formula C3H3O3, charge -1; SMILES CC(=O)C(=O)[O-]
Right side:
- dGDP [dGDP(3−)]: CHEBI:58595; formula C10H12N5O10P2, charge -3; SMILES Nc1nc2c(ncn2[C@H]2C[C@H](O)[C@@H](COP(=O)([O-])OP(=O)([O-])[O-])O2)c(=O)[nH]1
- phosphoenolpyruvate [phosphonatoenolpyruvate]: CHEBI:58702; formula C3H2O6P, charge -3; SMILES C=C(OP(=O)([O-])[O-])C(=O)[O-]
- H(+) [hydron]: CHEBI:15378; formula H, charge 1; SMILES [H+]
Reaction SMILES (left to right): N/C1=N/C2=C(N=CN2[C@H]2C[C@H](O)[C@@H](COP(=O)([O-])OP(=O)([O-])OP(=O)([O-])[O-])O2)C(=O)N1.CC(=O)C(=O)[O-]>>N/C1=N/C2=C(N=CN2[C@H]2C[C@H](O)[C@@H](COP(=O)([O-])OP(=O)([O-])[O-])O2)C(=O)N1.C=C(OP(=O)([O-])[O-])C(=O)[O-].[H+]
Status: approved, chemically balanced.

Literature: PMID:23324382, PMID:39009072

These participants make up RHEA:30791: dGTP + pyruvate = dGDP + phosphoenolpyruvate + H(+)
Cross-references: MetaCyc RXN-14207; KEGG R01858
Specific form of: a 2'-deoxyribonucleoside 5'-triphosphate + pyruvate = a 2'-deoxyribonucleoside 5'-diphosphate + phosphoenolpyruvate + H(+) (RHEA:56964)
